Ligand: zafirlukast
Type: synthetic organic, approved drug

Targets:
1. CysLT1 receptor [CYSLTR1] (antagonist; pIC50 9.6; human; against 33nM LTD4 Ca2+ mobilization assay in HEK-293; PMID 10462554)
2. CysLT1 receptor [CYSLTR1] (antagonist; pIC50 7.7; human; against 10nM LTD4 aequorin-based Ca2+ assay in CHO cells; PMID 20423349)
3. CysLT1 receptor [CYSLTR1] (antagonist, selective; pKi 8.9; human; zafirlukast is only about 100-fold selective for CysLT1; PMID 11996896, 9504401)
4. CysLT1 receptor [CYSLTR1] (antagonist, selective; pIC50 8.6-8.7; human; PMID 10391245, 10462554)
5. CysLT2 receptor [CYSLTR2] (antagonist; pIC50 5.1; human; againist [3H]LTD4 in COS-7 cells; PMID 10851239)
6. CysLT2 receptor [CYSLTR2] (antagonist; pIC50 5.2; human; against 10nM LTD4 aequorin-based Ca2+ assay in CHO cells; PMID 20423349)
7. CysLT2 receptor [CYSLTR2] (antagonist; pA2 6.9; human; against LTC4 Ca2+ mobilisation assay in HUVEC; PMID 25839425)
8. epoxide hydrolase 2 [EPHX2] (inhibitor, inhibition; pIC50 5.7; human; PMID 29878767)
9. Peroxisome proliferator-activated receptor-γ [PPARG] (agonist; pEC50 5.6; human; PMID 29878767)